Organism: Homo sapiens
Source: PhosphoSitePlus regulatory sites

Modified sites with a known effect (1):
- K223 sumoylation: TGQPEMVkGEWIKPG | domain THF_DHG_CYH_C | function: protein degradation; ubiquitination; intracellular localization | PMID 28265077

Protein: MTHFD1 (methylenetetrahydrofolate dehydrogenase, cyclohydrolase and formyltetrahydrofolate synthetase 1)
Protein type: Carbohydrate Metabolism - glyoxylate and dicarboxylate; Cofactor and Vitamin Metabolism - one carbon pool by folate; EC 1.5.1.5; EC 3.5.4.9; EC 6.3.4.3; Hydrolase; Ligase; Mitochondrial; Oxidoreductase
UniProt: P11586
